Ligand: Isopentenyl pyrophosphate
Organism: Homo sapiens

Receptors in cell-cell communication lists:
- FDPS (Farnesyl pyrophosphate synthase): listed by MEBOCOST; metabolite enzyme
- MVK (Mevalonate kinase): listed by MEBOCOST; metabolite enzyme